Pathway: coenzyme A biosynthesis
Organism: Bordetella pertussis (strain Tohama I / ATCC BAA-589 / NCTC 13251)

Class: Cofactor biosynthesis

Sub-pathway: CoA from (R)-pantothenate
Step 1 of 5: Type III pantothenate kinase, gene coaX (BP0097), UniProt Q45338, EC 2.7.1.33
  (R)-pantothenate + ATP = (R)-4'-phosphopantothenate + ADP + H(+) [RHEA:16373]
  Cofactors: NH4(+), K(+)
  Location: Cytoplasm
Step 4 of 5: Phosphopantetheine adenylyltransferase, gene coaD (BP3471), UniProt Q7VTP4, EC 2.7.7.3
  (R)-4'-phosphopantetheine + ATP + H(+) = 3'-dephospho-CoA + diphosphate [RHEA:19801]
  Cofactors: Mg(2+)
  Location: Cytoplasm
  Evidence for the pathway: by sequence model
Step 5 of 5: Dephospho-CoA kinase, gene coaE (BP3817), UniProt Q7VSV5, EC 2.7.1.24
  3'-dephospho-CoA + ATP = ADP + CoA + H(+) [RHEA:18245]
  Location: Cytoplasm
  Function: Catalyzes the phosphorylation of the 3'-hydroxyl group of dephosphocoenzyme A to form coenzyme A.
  Evidence for the pathway: by sequence model
